Possible Homo sapiens genes, matched automatically to the figure's text: SOST, WNT10B, WNT6, SFRP4, DKK1, FZD3, FZD10, SKP2, GSS, GPX2, CCNA2, CTNNB1, TICRR, GSR, CHAC1, CTNND2, ORC1, CDC6, LEF1, LAP3, BDNF, FLT3LG, FGF10, PDGFD, VEGFA, CLCF1, NTRK2, CXCL8, IL6R, PDGFRB, KIT, GNB3, JAK1, CCR1, CCR6, ZAP70, SYK, IRS1, CACNA1C, CACNA1D, LAT, PIK3CA, PIK3R1, RYR1, PLCG1, AKT3, PRKCE, PTK2B, CALML4, PPP2R1B, PRKCQ, CREB3L3, GSN, MARCKSL1, SCIN, CARD11, ADCY8, IKBKB, BCL2L1, BCL2, CCND3, RELA, AOX1, TRAF1, TNFAIP3

Caption: Regulatory networks of critical pattern pathways. A The A-pattern regulatory network of the critical pathways (including 3 A-pattern pathways, GSH: glutathione; GSSG: glutathione disulfide). B The T-pattern regulatory network of critical pathways (including 1 T1 pathway, 1 T2 pathway, and 4 T1 and T2 pathways). A-pattern DEGs are shown in bold red. DEGs and genes showing an A-pattern trend are in light red and light black, respectively. Similarly, T1-pattern DEGs are shown in bold green. DEGs and genes showing a T1-pattern trend are in light green and light black, respectively. T2-pattern DEGs are shown in bold blue. DEGs and genes showing a T2-pattern trend are in light green and light black, respectively. Genes with unclear trends, which may be involved in tissues other than HFs, are shown in grey, while metabolites or intermediates are shown as orange dots. The yellow oval represents the pathway
Paper: Transcriptomic analysis of regulatory mechanisms in the telogen-anagen transition of ovine hair follicles. Ningyue Zhang, et al. BMC Genomics. 2024;25(NA). PMC11610194, F7
Pathway figure: Regulatory networks of critical pattern pathways
